Glycan: (Gal)3 (Glc)1 (GlcNAc)2 (LFuc)2 (Cer)1
KEGG glycan G04949

Properties:
  Mass: 1347.2 (Cer)
  Composition: (Gal)3 (Glc)1 (GlcNAc)2 (LFuc)2 (Cer)1

Classification:
  Glycan epitopes [br08111.html]

Cross-references:
  CCSD
  GlyTouCan: G04368OY
  JCGGDB: JCGG-STR024487
